# Ornithine carbamoyltransferase (gene ARGF, UniProt Q01324, HMDBP12478); also called OTCase

Organism: Neisseria lactamica
EC: 2.1.3.3
Specific function: Reversibly catalyzes the transfer of the carbamoyl group from carbamoyl phosphate (CP) to the N(epsilon) atom of ornithine (ORN) to produce L-citrulline.
Domains: OTCace (PF00185), OTCace_N (PF02729)

## Pathways
L-arginine biosynthesis

## Associated metabolites
Carbamoyl

## Gene Ontology
Biological process: arginine biosynthetic process
Cellular component: cytoplasm
Molecular function: amino acid binding; ornithine carbamoyltransferase activity

## References
PMID 1406254, PMID 10368955